Network: NNK to DNA adducts
KEGG network element N01379, Homo sapiens
Type: Env factor

Definition:
NNK -- (CYP2A6,CYP2A13) -> C19563 -> C19564 == DNA

Steps:
(1) NNK (4-(N-Nitrosomethylamino)-1-(3-pyridyl)-1-butanone) is converted or moved to C19563 (4-[(Hydroxymethyl)nitrosoamino]-1-(3-pyridinyl)-1-butanone) by (CYP2A6,CYP2A13).
(2) C19563 leads to C19564 (4-(Nitrosoamino)-1-(3-pyridinyl)-1-butanone).
(3) C19564 forms a complex with DNA.

Perturbants:
- C16453 (NNK)  4-(N-Nitrosomethylamino)-1-(3-pyridyl)-1-butanone

Metabolites:
- 4-[(Hydroxymethyl)nitrosoamino]-1-(3-pyridinyl)-1-butanone (C19563)
- 4-(Nitrosoamino)-1-(3-pyridinyl)-1-butanone (C19564)
- DNA (C00039)

Genes:
- CYP2A6; cytochrome P450 family 2 subfamily A member 6 (GeneID 1548)
- CYP2A13; cytochrome P450 family 2 subfamily A member 13 (GeneID 1553)

Network maps:
- DNA adduct formation (cancer) (nt06250)

Pathways:
- Chemical carcinogenesis - DNA adducts (hsa05204)

Diseases:
- Non-small cell lung cancer (H00014)
- Small cell lung cancer (H00013)

References:
- Chiang HC et al. Metabolic effects of CYP2A6 and CYP2A13 on 4-(methylnitrosamino)-1-(3-pyridyl)-1-butanone (NNK)-induced gene mutation--a mammalian cell-based mutagenesis approach. Toxicol Appl Pharmacol 253:145-52 (2011) doi:10.1016/j.taap.2011.03.022
- Maertens LA et al. Formation and distribution of NNK metabolites in an isolated perfused rat lung. Drug Metab Dispos 38:752-60 (2010) doi:10.1124/dmd.109.031492
